Fetal skeletal muscle
Organism: Homo sapiens
Source: UniProt tissue, tissue

Members (6):
1. ATP2B1, CDRT4, CYP3A43, MYL5, OTOGL, SYNM